Text mining of the figure suggests these Homo sapiens genes: RFNG, KAT2B, CREBBP, NUMB, LFNG, DTX3L, HES1, HES5, HEY1, PSEN1, CTBP1, CTBP2, NCSTN, APH1B, HDAC1, HDAC2

Caption: Summary of significant and nominally significant findings in Notch pathway mRNA expression between the bipolar disorder and the healthy control group after controlling for age, gender and Bmal1. Results are given as p-values, adjusted for multiple testing, where significant results are indicated in red/dark blue (for increased/decreased mRNA expression) and nominally significant results (0.001 < p < 0.05) are shown as pink/light blue (for increased/decreased mRNA expression). Non-significant results are depicted as boxes with white background. The figure is based on the Notch signaling pathway in the KEGG database (hsa04330, version date 5/9/17). Hey1 is included by the authors due to its known role as a target gene for Notch signaling.
Paper: Attenuated Notch signaling in schizophrenia and bipolar disorder. Eva Z. Hoseth, et al. Sci Rep. 2018;8:5349. PMC5871764, F2
Pathway figure: Notch pathway
